Weak collagen matrix leads to Notochord distortion or malformations
Key event relationship 1639, AOP-Wiki
Upstream event: Weak collagen matrix
Downstream event: Notochord distortion or malformations

Part of:
- Inhibition of lysyl oxidase leading to enhanced chronic fish toxicity (AOP 242)